SETD6: pathway-derived functional interactions
Reactome functional interaction network. Organism: Homo sapiens.

- SETD6 acts on [catalysis] NFKB1, NFKB2, RELA.